Cellular responses to mitotic errors
Biological clocks keep mitosis on watch. Colin Richard Gliech, et al. Nat Cell Biol. 2026 Jan;28(1). PMC13047930, F1

Mitotic error response pathways. Mitotic clocks (top) respond to abnormally short or long mitotic durations. The PIDDosome (top right) identifies whole-genome doubling by detecting supernumerary centrioles. The DNA-damage response (bottom right) recognizes DNA insults caused by both mechanical stress (ie. cytokinesis damage) or replication stress induced by protein-dosage imbalances. Multiple innate immunity and proteotoxic pathways (bottom left) respond to both protein misfolding and cytosolic DNA. Cell death is driven by loss of essential genes (top left) resulting from severe aneuploidy
